A KEGG ortholog group

[Reactions catalysed]
Palmitoyl-CoA + H2O <=> CoA + Hexadecanoic acid (R01274)

[Pathways]
Biosynthesis of unsaturated fatty acids (map01040)

[Functional classification]
KEGG Orthology (KO) > Brite Hierarchies > Protein families: metabolism > Lipid biosynthesis proteins
Enzymes > 3. Hydrolases > 3.1  Acting on ester bonds > 3.1.1  Carboxylic-ester hydrolases > 3.1.1.2  arylesterase
Enzymes > 3. Hydrolases > 3.1  Acting on ester bonds > 3.1.1  Carboxylic-ester hydrolases > 3.1.1.5  lysophospholipase
Enzymes > 3. Hydrolases > 3.1  Acting on ester bonds > 3.1.2  Thioester hydrolases > 3.1.2.2  palmitoyl-CoA hydrolase
Lipid biosynthesis proteins > Fatty acid synthase > Component type

Name of this ortholog: acyl-CoA thioesterase I
KEGG ortholog K10804
Symbol: tesA
EC: 3.1.2.-, 3.1.2.2, 3.1.1.2, 3.1.1.5

[Genes in model organisms]
Escherichia coli K-12 MG1655: tesA
Pseudomonas aeruginosa PAO1: tesA

[Cross-references]
COG: COG2755
GO: 0016290 0004064 0004622

[References]
Cho H and Cronan JE Jr. Escherichia coli thioesterase I, molecular cloning and sequencing of the structural gene and identification as a periplasmic enzyme. J Biol Chem 268:9238-45 (1993) PMID:8098033
Barnes EM Jr and Wakil SJ. Studies on the mechanism of fatty acid synthesis. XIX. Preparation and general properties of palmityl thioesterase. J Biol Chem 243:2955-62 (1968) PMID:4871199
Lee YL et al. The thioesterase I of Escherichia coli has arylesterase activity and shows stereospecificity for protease substrates. Biochem Biophys Res Commun 231:452-6 (1997) PMID:9070299
Karasawa K et al. The Escherichia coli pldC gene encoding lysophospholipase L(1) is identical to the apeA and tesA genes encoding protease I and thioesterase I, respectively. J Biochem 126:445-8 (1999) doi:10.1093/oxfordjournals.jbchem.a022470
